Regulation of glucose metabolic process enabled by rreb1a and rreb1b Drer
GO-CAM causal activity model. Organism: Danio rerio.
Gene products: rreb1a, rreb1b

Activities:
1. activity of rreb1a [PMID 36633628]
   is causally upstream of or within regulation of glucose metabolic process [PMID 36633628]

2. activity of rreb1b [PMID 36633628]
   is causally upstream of or within regulation of glucose metabolic process [PMID 36633628]